HOGA1 (Homo sapiens): relations recorded in HumanCyc
These relations were computed from reaction records, so a cited paper may support only one of the underlying steps.

HOGA1 catalyses a step that precedes the step catalysed by AGXT [PMID 6783036, 21998747]; AGXT2 [PMID 2158891, 14193832, 20018850, 21998747]; CLYBL [PMID 21998747, 24334609]; GPT [PMID 1931970, 21998747]; GPT2 [PMID 11863375, 21998747]; LDHA [PMID 11276087, 21998747]; LDHAL6A [PMID 21998747]; LDHAL6B [PMID 14193832, 15870898, 19679512, 21998747]; LDHB [PMID 11276087, 21998747]; LDHC [PMID 11276087, 21998747]; TYW1 [PMID 21998747]; VDAC1 [PMID 21998747, 23233904]; VDAC2 [PMID 21998747]; VDAC3 [PMID 21998747].